Protein complexes predicted from mass spectrometry experiments, hu.MAP 3.0, confidence level 6 of 6 (1 is the highest)
Organism: Homo sapiens

Complex 11397.1: OR10H2, SLC43A1, IL10RB, ANO5, ANO10
Complex 11398.1: FAM193A, SCN5A, FGF11
Complex 11399.1: HRC, ZNF677, UBALD2, ZNF430
Complex 11400.1: TIAL1, DZIP3
Complex 11401.1: CFAP119, SCGB1D2, CAT, OR1E1, RORC, PER3, MYCT1
Complex 11402.1: VPS13B, ASIC5, SPEF1
Complex 11403.1: MYH7B, ATP2C2, RLN2, ACTN3, ATP1A4, C5orf24, SETD7, CHFR
Complex 11404.1: CAMSAP2, PCIF1
Complex 11405.1: MYO1F, STYK1, IRF7, IL36R
Complex 11406.1: C1QA, CLEC16A, WHAMM, RAB39B, OTUB2
Complex 11407.1: SLIT3, PRSS23, NTN1, HOXC6, CCL3, MYOM2, EMX1, SEMA3F, ENPP2, FJX1, NDNF, ADAMTS17, ADAMTS15, COL26A1, C1QTNF7, BEX4, HS3ST3B1
Complex 11408.1: PGP, GSS, CALHM5, ZDHHC16, PDXP, SEC22A
Complex 11409.1: FOXK2, VEZF1
Complex 11410.1: CIMAP2, MMADHC
Complex 11411.1: CST7, ITIH3, ETNPPL
Complex 11412.1: IGSF6, GNPTAB, ZPLD1
Complex 11413.1: TMEM97, TMTC2, B3GNT4, PCDHB16, PCDHB8, PCDHB10, MYRF, PCDHB9, PCDHB7, PCDHB6, PCDHB5, PCDHB4, PCDHB3, PCDHB2, PCDHB13, PCDHB12, PCDHB11, PCDHGB5, PCDHGA6
Complex 11414.1: HDLBP, CHKB
Complex 11415.1: CD3G, HK1, HKDC1
Complex 11416.1: ADGRE5, NNT, DRAM2, TMEM252, HBEGF, ADGRE2
Complex 11417.1: OMA1, DNAH17
Complex 11418.1: SCHIP1, MTMR2, SCN5A, FGF13, KLF12
Complex 11419.1: HOXD10, HSCB, PRRC1
Complex 11420.1: KLRC4, ABHD16A, GP1BB, CD1E, GJA1, CHRNB2, KLRC2, CHRNA3, CHRNA4, HTR3A, OCA2, CHRNE, CHRND, TUSC3, FZD2, KCNJ8, SGCB, UGT3A2, ZACN, RFTN2, MPPE1, DIPK1A, DIPK1B, PLPPR3, TMTC3, PGAP1, DPY19L4, TMEM179B, ITPRIP, ADGRG5, SIDT2, NETO2, MCOLN3, BTN2A2, HTR3C, EDA, NXPE3, GRAMD1A, C1GALT1C1, SLC47A1, ABCA3, LMF2, SEC11C, PIGM, ALG9, TMEM39A, TMEM59L, TMED7, POMT1
Complex 11421.1: FGF3, TMED10, CTXN1, TMED1, GOLGB1, TMED2, TMED4, TICAM2, FGFRL1, GDAP1, SLC39A7, TMED9, CHST8, BLZF1, GORASP2, EMC7, TMED5, TMED7, TMED3, LIPG
Complex 11422.1: FBXO39, DENND10, CCDC106, ZBTB47
Complex 11423.1: ZC2HC1C, TRAT1, HPSE2, SPMIP9, IFT22
Complex 11424.1: ATXN1L, TGM2, DCAF15, DMAC2L
Complex 11425.1: NIN, CFAP53, TSPAN16
Complex 11426.1: CLEC16A, RNF41, IL23A, ENOPH1
Complex 11427.1: RRP36, G3BP2
Complex 11428.1: DHX34, CLEC16A, LHFPL2, RAB43, WHAMM
Complex 11429.1: EIF4B, GTF2B
Complex 11430.1: DUSP3, TMBIM6, ODF4, C5orf46, SLC17A4
Complex 11431.1: OR5F1, FABP1, TRAT1, GNPNAT1, SPMIP9, MSRB2
Complex 11432.1: SRPX2, ACTR3C, DUSP21
Complex 11433.1: PPIL2, CCDC70, SLTM
Complex 11434.1: HSD17B3, HERC3, TTLL2, CYP8B1
Complex 11435.1: F5H2R2, FBXO34
Complex 11436.1: E9PL57, TYW2, ZNF556
